NAC010 regulon
Arabidopsis thaliana, AGRIS AtRegNet

Regulator gene: AT1G28470, NAC domain containing protein 10

Targets (1):
- NAC083 (AT5G13180), NAC domain containing protein 83: direct, Taylor-Teeples et al. 2014, PMID 25533953
